Rdh1 (MGI:MGI:1195275)
Organism: Mus musculus
Type: Gene Ontology causal activity model

Annotated activities:
- Rdh1 has all-trans-retinol dehydrogenase (NAD+) activity [direct assay: PMID 12855677]
- Rdh1 acts causally upstream of or within retinoid metabolic process [direct assay: PMID 11562362]
- Rdh1 acts causally upstream of or within steroid metabolic process [direct assay: PMID 11562362]
- Rdh1 has steroid dehydrogenase activity [direct assay: PMID 11562362]
Other statements:
- all-trans-retinol dehydrogenase (NAD+) activity